ATP-dependent protease ATPase subunit HslU (hslU, b3931, UniProt P0A6H5)

Organism: Escherichia coli K-12 MG1655
General function: response to heat
Specific function: ATPase subunit of a proteasome-like degradation complex; this subunit has chaperone activity. The binding of ATP and its subsequent hydrolysis by HslU are essential for unfolding of protein substrates subsequently hydrolyzed by HslV. HslU recognizes the N-terminal part of its protein substrates and unfolds these before they are guided to HslV for hydrolysis.

Gene Ontology
Function: ATP binding; ATPase activity; HslUV protease complex; identical protein binding; membrane; peptidase activity, acting on L-amino acid peptides; protein unfolding; response to heat